Pathway: molybdopterin biosynthesis
Organism: Escherichia coli (strain SE11)

Class: Cofactor biosynthesis

Member: GTP 3',8-cyclase, gene moaA (ECSE_0835), UniProt B6I7T6, EC 4.1.99.22
  GTP + AH2 + S-adenosyl-L-methionine = (8S)-3',8-cyclo-7,8-dihydroguanosine 5'-triphosphate + 5'-deoxyadenosine + L-methionine + A + H(+) [RHEA:49576]
  Cofactors: [4Fe-4S] cluster
  Evidence for the pathway: by sequence model
Member: Cyclic pyranopterin monophosphate synthase, gene moaC (ECSE_0837), UniProt B6I7T8, EC 4.6.1.17
  (8S)-3',8-cyclo-7,8-dihydroguanosine 5'-triphosphate = cyclic pyranopterin phosphate + diphosphate [RHEA:49580]
  Evidence for the pathway: by sequence model
